N(6)-benzyl-5'-N-ethylcarboxamidoadenosine
organism not stated, Comparative Toxicogenomics Database, MeSH C409723

Interactions in context:
- N(6)-benzyl-5'-N-ethylcarboxamidoadenosine binds to and results in increased activity of ADORA3 protein (PMID 11992407)
